Reaction: (9Z)-hexadecenoate [side 1] = (9Z)-hexadecenoate [side 2]
Mass and charge balanced. Transport between compartments.
Compounds:
- (9Z)-hexadecenoate (MNXM1107900; chebi:32372), C16H29O2, charge -1, SMILES CCCCCC/C=C\CCCCCCCC(=O)[O-]

The same reaction in each source database:
- BiGG: Hexadecenoate (n-C16:1) [model boundary] = Hexadecenoate (n-C16:1) [extracellular]
- BiGG: Hexadecenoate (n-C16:1) [cytosol] = Hexadecenoate (n-C16:1) [chloroplast]
- BiGG: Hexadecenoate (n-C16:1) [peroxisome] = Hexadecenoate (n-C16:1) [cytosol]
- BiGG: Hexadecenoate (n-C16:1) [cytosol] = Hexadecenoate (n-C16:1) [extracellular]
- BiGG: Hexadecenoate (n-C16:1) [periplasm] = Hexadecenoate (n-C16:1) [extracellular]
- BiGG: Hexadecenoate (n-C16:1) [endoplasmic reticulum] = Hexadecenoate (n-C16:1) [lysosome]
- BiGG: Hexadecenoate (n-C16:1) [lysosome] = Hexadecenoate (n-C16:1) [cytosol]
- VMH: Hexadecenoate (n-C16:1) [extracellular] => Hexadecenoate (n-C16:1) [cytosol]
- VMH: Hexadecenoate (n-C16:1) [lysosome] => Hexadecenoate (n-C16:1) [endoplasmic reticulum]
- VMH: Hexadecenoate (n-C16:1) [cytosol] => Hexadecenoate (n-C16:1) [lysosome]

Names: Hexadecenoate (n-C16:1) exchange; Fatty acid transport (16:1(9Z)); Fatty acid peroxisomal transport; Hexadecenoate n C161 transport in via uniport; Hexadecenoate transport via facilitated irreversible diffusion (extracellular to periplasm); Vesicular transport

Source identifiers: BiGG EX_hdcea_e, BiGG FA1619Zh, BiGG FA161tp, BiGG HDCEAt, BiGG HDCEAtexi, BiGG r1303, BiGG r1304, VMH HDCEAtr, VMH r1303, VMH r1304
MetaNetX MNXR99102
